Pathway: L-threonine biosynthesis
Organism: Rickettsia bellii (strain RML369-C)

Class: Amino-acid biosynthesis

Sub-pathway: L-threonine from L-aspartate
Step 1 of 5: Aspartokinase, gene lysC (RBE_1404), UniProt Q1RGM9, EC 2.7.2.4
  L-aspartate + ATP = 4-phospho-L-aspartate + ADP [RHEA:23776]
Step 2 of 5: Aspartate-semialdehyde dehydrogenase, gene asd (RBE_0820), UniProt Q1RIB3, EC 1.2.1.11
  L-aspartate 4-semialdehyde + phosphate + NADP(+) = 4-phospho-L-aspartate + NADPH + H(+) [RHEA:24284]
  Function: Catalyzes the NADPH-dependent formation of L-aspartate-semialdehyde (L-ASA) by the reductive dephosphorylation of L-aspartyl-4-phosphate.
  Evidence for the pathway: by sequence model
